TALE/PBX homeobox
Organism: Homo sapiens
Source: UniProt family, family

Members (4):
- PBX1, PBX2, PBX3, PBX4